Chronic lymphocytic leukaemia
Chronic lymphocytic leukaemia. Thomas J. Kipps, et al. Nat Rev Dis Primers. ;3:16096-16096. PMC5336551, F2

Genes that are mutated in chronic lymphocytic leukaemia (CLL) are involved in several cellular pathways (blue boxes). As such, mutations in these genes can lead to a range of cellular consequences, such as aberrant DNA repair and B cell receptor (BCR) signalling, among others,. The minus sign from GBN1 to the MAPK–ERK pathway indicates negative regulation. *For more detail of the BCR and its associated signalling, see . ASXL1, additional sex combs-like protein 1; ATM, ataxia telangiectasia mutated; BAZ2A, bromodomain adjacent to zinc-finger domain protein 2A; BCOR, BCL-6 co-repressor; BIRC3, baculoviral IAP repeat-containing protein 3; BRCC3, BRCA1/BRCA2-containing complex subunit 3; C-NOTCH, carboxy-terminal domain of NOTCH; CARD11, caspase recruitment domain-containing protein 11; CHD2, chromodomainhelicase-DNA-binding protein 2; CHK2, checkpoint kinase 2; Co-A, co-activator; CSL, CBF1–Suppressor of Hairless–LAG1 (also known as RBPJ); DDX3X, ATP-dependent RNA helicase DDX3X; DYRK1A, dual-specificity tyrosine-phosphorylation-regulated kinase 1A; EGR2, early growth response 2; ELF4, ETS-related transcription factor Elf-4; ERK, extracellular signal-regulated kinase; EWSR1, Ewing sarcoma breakpoint region 1 protein; FBXW7, F-box/WD repeat-containing protein 7; FUBP1, far upstream element-binding protein 1; GNB1, guanine nucleotide-binding protein G(I)/G(S)/G(T) subunit β1; H3K4, histone H3 lysine 4; IC, intracellular domain; IKZF3, Ikaros family zinc-finger protein 3; IL-1R, IL-1 receptor; IRF4, interferon regulatory factor 4; ITPKB, inositol-trisphosphate 3-kinase B; LRP, low-density lipoprotein receptor-related protein; MAP2K1, dual-specificity mitogen-activated protein kinase kinase 1; MAPK, mitogen-activated protein kinase; MED12, Mediator of RNA polymerase II transcription subunit 12; MGA, MAX gene-associated protein; MYD88, myeloid differentiation primary response protein MyD88; NF-κB, nuclear factor-κB; NXF1, nuclear RNA export factor 1; P, phosphate; POT1, protection of telomeres protein 1; PTPN11, tyrosine-protein phosphatase non-receptor type 11; RIPK1, receptor-interacting serine/threonine-protein kinase 1; RPS15, 40S ribosomal protein S15; SAMHD1, SAM domain and HD domain-containing protein 1; SF3B1, splicing factor 3B subunit 1; SHP1, Src homology region 2 domain-containing phosphatase 1 (also known as PTPN6); SYK, spleen tyrosine kinase; TCF/LEF, T cell factor/lymphoid enhancer factor; TLR8, Toll-like receptor 8; TNFR1, tumour necrosis factor receptor 1 (also known as TNFRSF1A); TRAF, TNFR-associated factor; XPO, exportin; ZMYM3, zinc-finger MYM-type protein 3. Adapted with permission from REF. , Macmillan Publishers Limited.

Candidate Homo sapiens genes, from OCR of the figure and alias matching: BCR, CD79A, CD79B, CD22, TLR8, CD19, LRP5, CD14, MYD88, RIPK1, LYN, SYK, BIRC3, ITPKB, CARD11, CTNNB1, FBXW7, DDX3X, TRAF3, KRAS, TRAF2, FUBP1, MGA, SAMHD1, PTPN11, BRAF, GNB1, MAP2K1, MYC, BCOR, EGR2, IRF4, MED12, POT1, ATM, EWSR1, SF3B1, NXF1, ZMYM3, DYRK1A, XPO4, ELF4, XPO1, ASXL1, IKZF3, BRCC3, CHD2, RPS15
